Pathway: CTP biosynthesis via de novo pathway
Organism: Corynebacterium efficiens (strain DSM 44549 / YS-314 / AJ 12310 / JCM 11189 / NBRC 100395)

Class: Pyrimidine metabolism

Sub-pathway: UDP from UMP (UMPK route)
Step 1 of 1: Uridylate kinase, gene pyrH (CE1911), UniProt Q8FP74, EC 2.7.4.22
  UMP + ATP = UDP + ADP [RHEA:24400]
  Regulation: Inhibited by UTP.
  Location: Cytoplasm
  Evidence for the pathway: by sequence model

Sub-pathway: CTP from UDP
Step 2 of 2: CTP synthase, gene pyrG (CE1551), UniProt Q8FTL2, EC 6.3.4.2
  UTP + L-glutamine + ATP + H2O = CTP + L-glutamate + ADP + phosphate + 2 H(+) [RHEA:26426]
  L-glutamine + H2O = L-glutamate + NH4(+) [RHEA:15889]
  UTP + NH4(+) + ATP = CTP + ADP + phosphate + 2 H(+) [RHEA:16597]
  Regulation: Allosterically activated by GTP, when glutamine is the substrate; GTP has no effect on the reaction when ammonia is the substrate. The allosteric effector GTP functions by stabilizing the protein conformation that binds the tetrahedral intermediate(s) formed during glutamine hydrolysis. Inhibited by the product CTP, via allosteric rather than competitive inhibition.
  Function: Catalyzes the ATP-dependent amination of UTP to CTP with either L-glutamine or ammonia as the source of nitrogen. Regulates intracellular CTP levels through interactions with the four ribonucleotide triphosphates.
  Evidence for the pathway: by sequence model
